BST1 (SGD:S000001869)
Organism: Saccharomyces cerevisiae S288C
Type: Gene Ontology causal activity model

Annotated activities:
- BST1 acts in vesicle organization [mutant phenotype: PMID 8862519]
- BST1 acts in protein retention in ER lumen [mutant phenotype: PMID 8862519]
- BST1 acts in ERAD pathway [mutant phenotype: PMID 11673477]
- BST1 acts in GPI anchor metabolic process [genetic interaction: PMID 14734546]
- BST1 acts in protein-lipid complex remodeling [mutant phenotype: PMID 27325793]
- BST1 acts in endoplasmic reticulum to Golgi vesicle-mediated transport [mutant phenotype: PMID 8862519]
- BST1 has phosphatidylinositol deacylase activity [genetic interaction: PMID 14734546]
Other statements:
- BST1 (located in endoplasmic reticulum) [direct assay: PMID 8862519]